L-lysine biosynthesis via DAP pathway in Xylella fastidiosa (strain Temecula1 / ATCC 700964)

Class: Amino-acid biosynthesis

Sub-pathway: (S)-tetrahydrodipicolinate from L-aspartate
Step 3 of 4: 4-hydroxy-tetrahydrodipicolinate synthase, gene dapA (PD_1737), UniProt Q87AT3, EC 4.3.3.7
  L-aspartate 4-semialdehyde + pyruvate = (2S,4S)-4-hydroxy-2,3,4,5-tetrahydrodipicolinate + H2O + H(+) [RHEA:34171]
  Location: Cytoplasm
  Evidence for the pathway: by sequence model
Step 4 of 4: 4-hydroxy-tetrahydrodipicolinate reductase, gene dapB (PD_0397), UniProt Q87EC0, EC 1.17.1.8
  (S)-2,3,4,5-tetrahydrodipicolinate + NAD(+) + H2O = (2S,4S)-4-hydroxy-2,3,4,5-tetrahydrodipicolinate + NADH + H(+) [RHEA:35323]
  (S)-2,3,4,5-tetrahydrodipicolinate + NADP(+) + H2O = (2S,4S)-4-hydroxy-2,3,4,5-tetrahydrodipicolinate + NADPH + H(+) [RHEA:35331]
  Location: Cytoplasm
  Evidence for the pathway: by sequence model

Sub-pathway: LL-2,6-diaminopimelate from (S)-tetrahydrodipicolinate (succinylase route)
Step 1 of 3: 2,3,4,5-tetrahydropyridine-2,6-dicarboxylate N-succinyltransferase, gene dapD (PD_0086), UniProt Q87F51, EC 2.3.1.117
  (S)-2,3,4,5-tetrahydrodipicolinate + succinyl-CoA + H2O = (S)-2-succinylamino-6-oxoheptanedioate + CoA [RHEA:17325]
  Location: Cytoplasm
  Evidence for the pathway: by sequence model
Step 3 of 3: Succinyl-diaminopimelate desuccinylase, gene dapE (PD_0088), UniProt Q87F49, EC 3.5.1.18
  N-succinyl-(2S,6S)-2,6-diaminopimelate + H2O = (2S,6S)-2,6-diaminopimelate + succinate [RHEA:22608]
  Cofactors: Zn(2+), Co(2+)
  Evidence for the pathway: by sequence model

Sub-pathway: DL-2,6-diaminopimelate from LL-2,6-diaminopimelate
Step 1 of 1: Diaminopimelate epimerase, gene dapF (PD_0698), UniProt Q87DI4, EC 5.1.1.7
  (2S,6S)-2,6-diaminopimelate = meso-2,6-diaminopimelate [RHEA:15393]
  Location: Cytoplasm
  Function: Catalyzes the stereoinversion of LL-2,6-diaminopimelate (L,L-DAP) to meso-diaminopimelate (meso-DAP), a precursor of L-lysine and an essential component of the bacterial peptidoglycan.
  Evidence for the pathway: by sequence model
